Dynamic Metabolomics and Transcriptomics Analyses for Characterization of Phenolic Compounds and Their Biosynthetic Characteristics in Wheat Grain
Dynamic Metabolomics and Transcriptomics Analyses for Characterization of Phenolic Compounds and Their Biosynthetic Characteristics in Wheat Grain. Dongyun Ma, et al. Front Nutr. 2022;9:844337. PMC8888538, F8

Schematic map of phenolic biosynthesis pathway involved in wheat grains during the grain filling stage. The 1 × 6 heat map represents normalized relative metabolite abundance of grains at a different stage. Red color represents higher abundance, and green color represents lower abundance. HPm-20, HPm-30, and HPm-M are samples from cultivar HP512 at 20 days after anthesis (DAA), 30 DAA, and maturity, respectively. ZM-20, ZM-30, and ZM-M are samples from cultivar ZM22 at 20 DAA, 30 DAA, and maturity, respectively. Metabolites in black color represent significantly expressed metabolites. The gene number in black color represents the biosynthesis process, which is catalyzed by the enzyme encoded by this gene. The gene number in red color represents a significant correlation between this gene and its nearby metabolite. CAD, Cinnamyl alcohol dehydrogenase; CHS, Chalcone synthase; CHI, Chalcone isomerase; 4CL, 4-Coumarate-CoA ligase; FGR, Flavonol−3-O gucoside L-rhamnosyltransferase; FNS, Flavone synthase; COMT, Caffeate-O-methyltransferase; F3H, Flavanone 3-hydroxylase; F3′H, Flavonoid 3-monooxygenase; F3′5′H, Flavonoid 3′,5′-hydroxylase; FLS, Flavonol synthase; PAL, Phenylalanine ammonialyaise.
